MNXR187780: reaction in the MetaNetX namespace

Reaction: anthraniloyl-CoA (MNXM1182) + an [L-cysteine desulfurase] (MNXM6308) = S-anthraniloyl-L-cysteine residue (MNXM162713) + CoA (MNXM727276)
Mass and charge balanced.
Compounds:
- anthraniloyl-CoA (MNXM1182; chebi:57331), C28H37N8O17P3S, charge -4, SMILES CC(C)(COP(=O)([O-])OP(=O)([O-])OC[C@H]1O[C@@H](N2C=NC3=C2N=CN=C3N)[C@H](O)[C@@H]1OP(=O)([O-])[O-])[C@@H](O)C(=O)NCCC(=O)NCCSC(=O)C1=CC=CC=C1N
- an [L-cysteine desulfurase] (MNXM6308; metacycM:L-Cysteine-Desulfurases), C3H5NOS*2, charge 0, SMILES [*]N[C@@H](CS)C([*])=O
- S-anthraniloyl-L-cysteine residue (MNXM162713; chebi:133304), C10H10N2O2S*2, charge 0, SMILES [*]N[C@@H](CSC(=O)C1=CC=CC=C1N)C([*])=O
- CoA (MNXM727276; chebi:57287), C21H32N7O16P3S, charge -4, SMILES CC(C)(COP(=O)([O-])OP(=O)([O-])OC[C@H]1O[C@@H](N2C=NC3=C2N=CN=C3N)[C@H](O)[C@@H]1OP(=O)([O-])[O-])[C@@H](O)C(=O)NCCC(=O)NCCS

The same reaction in each source database:
- ModelSEED rxn48045: Anthranilyl-CoA + L-Cysteine-Desulfurases = CoA + anthraniloyl-PqsD
